3-deoxy-D-manno-octulosonate biosynthesis in Yersinia pestis bv. Antiqua (strain Nepal516)

Class: Carbohydrate biosynthesis

Sub-pathway: 3-deoxy-D-manno-octulosonate from D-ribulose 5-phosphate
Step 2 of 3: 2-dehydro-3-deoxyphosphooctonate aldolase, gene kdsA (YPN_1503), UniProt Q1CJJ7, EC 2.5.1.55
  D-arabinose 5-phosphate + phosphoenolpyruvate + H2O = 3-deoxy-alpha-D-manno-2-octulosonate-8-phosphate + phosphate [RHEA:14053]
  Location: Cytoplasm
  Evidence for the pathway: by sequence model
